A compound

## Properties
  Formula: C32H41N5O5
  Exact mass: 575.3108
  Mol weight: 575.70

## Classification
  Phytochemical compounds > Alkaloids > Alkaloids derived from tryptophan and anthranilic acid > Indole alkaloids
  Natural toxins > Fungal toxins > Mycotoxins > Ergot alkaloids

This compound is alpha-Ergocryptine.
KEGG compound C07545

## Cross-references
  CAS: 511-09-1
  PubChem: 9748
  ChEBI: 10276
  KNApSAcK: C00001721
  J-GLOBAL: J14.251D
